MNXR106605: N6-methyl-L-lysine:oxygen oxidoreductase (demethylating)

Reaction: L-lysine (MNXM1364268) + formaldehyde (MNXM1364673) + H2O2 (MNXM732620) = O2 (MNXM735438) + N(6)-methyl-L-lysine (MNXM736657) + H2O (WATER)
Mass and charge balanced.
EC numbers: 1.5.3.4 (N(6)-methyl-lysine oxidase)

The same reaction in each source database:
- KEGG R00612 (N6-methyl-L-lysine:oxygen oxidoreductase (demethylating)): N6-Methyl-L-lysine + H2O + Oxygen <=> L-Lysine + Formaldehyde + Hydrogen peroxide
- MetaCyc N6-METHYL-LYSINE-OXIDASE-RXN: dioxygen + H2O + N6-methyl-L-lysine => hydrogen peroxide + formaldehyde + L-lysine
- Rhea 23200: N(6)-methyl-L-lysine + O2 + H2O = L-lysine + formaldehyde + H2O2
- ModelSEED rxn00434 (N6-Methyl-L-lysine:oxygen oxidoreductase (demethylating); 6-N-methyl-L-lysine:oxygen oxidoreductase (demethylating); N6-methyl-L-lysine:oxygen oxidoreductase (demethylating); N6-methyl-lysine oxidase; N6-methyllysine oxidase; R00612; epsilon-N-methyllysine demethylase; epsilon-alkyl-L-lysine:oxygen oxidoreductase; epsilon-alkyllysinase): H2O + O2 + N6-Methyl-L-lysine = H2O2 + L-Lysine + Formaldehyde
